Organism: Homo sapiens

Regulation collected from pathway and interaction resources:
ESR1 (Estrogen receptor) induces transcription of [this gene product] [ExTRI, NTNU.Curated, TRRUST, DoRothEA confidence D; PMID 11782371, 16229810, 16489025, 17922032]
SP1 (Transcription factor Sp1) induces transcription of [this gene product] [ENCODE-distal, ExTRI, FANTOM4, NTNU.Curated, RegNetwork, TRED, TRRUST, DoRothEA confidence A; PMID 15252835, 17373631, 18377656, 19466541]
CTBP1 (C-terminal-binding protein 1) represses transcription of [this gene product] [SIGNOR, TRRUST; PMID 20818429, 21681822, 23303449]
CTCF (Transcriptional repressor CTCF) induces transcription of [this gene product] [ENCODE-distal, ExTRI, NTNU.Curated, TRRUST, DoRothEA confidence D; PMID 15252835, 19466541, 24725430]
E2F6 (Transcription factor E2F6) represses transcription of [this gene product] [DoRothEA-A, ENCODE-distal, ExTRI, HTRI, HTRIdb, JASPAR, NTNU.Curated, TFactS, TRRUST, DoRothEA confidence A; PMID 12909625, 17096023, 19466541]
POU4F1 (POU domain, class 4, transcription factor 1) induces transcription of [this gene product] [ExTRI, GEREDB, NTNU.Curated; PMID 10597274, 11470235, 12841847]
EP300 (Histone acetyltransferase p300) induces transcription of [this gene product] [ENCODE-distal, TRRUST; PMID 23285190, 23353771]
EZH2 (Histone-lysine N-methyltransferase EZH2) induces transcription of [this gene product] [ExTRI, TRRUST; PMID 21406404, 23624935]
FOSL2 (Fos-related antigen 2) induces transcription of [this gene product] [ENCODE-distal, IntAct, NTNU.Curated, TRRUST, DoRothEA confidence A; PMID 17434164, 23339184]
HMGA1 (High mobility group protein HMG-I/HMG-Y) represses transcription of [this gene product] [ExTRI, TRRUST, DoRothEA confidence D; PMID 12640109, 16007157]
JUN (Transcription factor Jun) induces transcription of [this gene product] [ENCODE-distal, ExTRI, IntAct, TRRUST, DoRothEA confidence A; PMID 16229810, 17434164]
LMO4 (LIM domain transcription factor LMO4) represses transcription of [this gene product] [TRRUST; PMID 11751867, 12925972]
RBL2 (Retinoblastoma-like protein 2) represses transcription of [this gene product] [TRRUST; PMID 17106239, 21701264]
TP53BP1 (TP53-binding protein 1) induces transcription of [this gene product] [TRRUST; PMID 15970701, 21914189]
ARNT (Aryl hydrocarbon receptor nuclear translocator) induces transcription of [this gene product] [TRRUST, DoRothEA confidence D; PMID 16567799]
BHLHE41 (Class E basic helix-loop-helix protein 41) induces transcription of [this gene product] [ExTRI, NTNU.Curated; PMID 20006609]
[this gene product] ([this gene product]) represses transcription of [this gene product] [TFactS; PMID 20068145]
CHD8 (ATP-dependent chromatin remodeler CHD8) regulates transcription of [this gene product] [TRRUST; PMID 16949368]
CREBBP (Histone lysine acetyltransferase CREBBP) induces transcription of [this gene product] [TRRUST; PMID 23285190]
CTBP2 (C-terminal-binding protein 2) represses transcription of [this gene product] [ExTRI, NTNU.Curated; PMID 23730208]
CTCFL (Transcriptional repressor CTCFL) induces transcription of [this gene product] [ENCODE-distal, ExTRI, NTNU.Curated; PMID 18765639]
E2F2 (Transcription factor E2F2) induces transcription of [this gene product] [HTRI, HTRIdb, DoRothEA confidence D; PMID 17106239]
E2F3 (Transcription factor E2F3) induces transcription of [this gene product] [HTRI, HTRIdb, DoRothEA confidence D; PMID 17106239]
E2F5 (Transcription factor E2F5) induces transcription of [this gene product] [HTRI, HTRIdb, DoRothEA confidence D; PMID 17106239]
EGR1 (Early growth response protein 1) induces transcription of [this gene product] [ENCODE-distal, ExTRI, NTNU.Curated; PMID 23433111]
ETS2 (Protein C-ets-2) represses transcription of [this gene product] [ExTRI, FANTOM4, GOA, RegNetwork, TRED, DoRothEA confidence A; PMID 12637547]
FOS (Protein c-Fos) induces transcription of [this gene product] [ExTRI, NTNU.Curated, PAZAR, DoRothEA confidence D; PMID 16229810]
FOXA1 (Hepatocyte nuclear factor 3-alpha) induces transcription of [this gene product] [ENCODE-distal, ExTRI, NTNU.Curated, PAZAR, TRRUST, DoRothEA confidence A; PMID 16331276]
FOXP3 (Forkhead box protein P3) represses transcription of [this gene product] [ExTRI, NTNU.Curated, TRRUST, DoRothEA confidence D; PMID 23319807]
GABPA (GA-binding protein alpha chain) induces transcription of [this gene product] [ENCODE-distal, ExTRI, FANTOM4, GEREDB, IntAct, ReMap, DoRothEA confidence A; PMID 10773883]
HIF1A (Hypoxia-inducible factor 1-alpha) induces transcription of [this gene product] [ExTRI, NTNU.Curated; PMID 16543242]
ID1 (DNA-binding protein inhibitor ID-1) induces transcription of [this gene product] [ExTRI, NTNU.Curated; PMID 18160048]
IFI16 (Gamma-interferon-inducible protein 16) regulates transcription of [this gene product] [TRRUST; PMID 22618232]
LYL1 (Protein lyl-1) induces transcription of [this gene product] [ExTRI, NTNU.Curated; PMID 18160048]
MEN1 (Menin) regulates transcription of [this gene product] [TRRUST; PMID 23648481]
MTA1 (Metastasis-associated protein MTA1) represses transcription of [this gene product] [ExTRI, NTNU.Curated, TRRUST; PMID 17922032]
MYB (Transcriptional activator Myb) induces transcription of [this gene product] [ExTRI, NTNU.Curated; PMID 20364308]
MYOD1 (Myoblast determination protein 1) induces transcription of [this gene product] [ExTRI, NTNU.Curated; PMID 20364308]
NCOA3 (Nuclear receptor coactivator 3) induces transcription of [this gene product] [ExTRI, TRRUST, DoRothEA confidence D; PMID 21914189]
NFE2L2 (Nuclear factor erythroid 2-related factor 2) induces transcription of [this gene product] [ExTRI, TRRUST, DoRothEA confidence D; PMID 23353771]
NFKB1 (Nuclear factor NF-kappa-B p105 subunit) regulates transcription of [this gene product] [FANTOM4, RegNetwork, TRED, DoRothEA confidence A; PMID 10961992]
NR3C1 (Glucocorticoid receptor) induces transcription of [this gene product] [ExTRI, NTNU.Curated, TRRUST, DoRothEA confidence D; PMID 22328717]
POU5F1 (POU domain, class 5, transcription factor 1) represses transcription of [this gene product] [ExTRI, NTNU.Curated; PMID 12841847]
PPARG (Peroxisome proliferator-activated receptor gamma) induces transcription of [this gene product] [ExTRI, NTNU.Curated; PMID 12934104]
RB1 (Retinoblastoma-associated protein) represses transcription of [this gene product] [TRRUST; PMID 20068145]
RBL1 (Retinoblastoma-like protein 1) represses transcription of [this gene product] [TRRUST; PMID 17106239]
SNAI1 (Zinc finger protein SNAI1) represses transcription of [this gene product] [NTNU.Curated; PMID 23011797]
SNAI2 (Zinc finger protein SNAI2) represses transcription of [this gene product] [ExTRI, NTNU.Curated; PMID 23011797]
SP3 (Transcription factor Sp3) induces transcription of [this gene product] [ExTRI, NTNU.Curated; PMID 18377656]
TOX3 (TOX high mobility group box family member 3) represses transcription of [this gene product] [ExTRI, NTNU.Curated; PMID 23447579]
TP63 (Tumor protein 63) induces transcription of [this gene product] [TRRUST, DoRothEA confidence D; PMID 24556685]
USF2 (Upstream stimulatory factor 2) induces transcription of [this gene product] [ENCODE-distal, RegNetwork, TRED, TRRUST, DoRothEA confidence A; PMID 14502648]
YY1 (Transcriptional repressor protein YY1) induces transcription of [this gene product] [ENCODE-distal, ExTRI, NTNU.Curated, TRRUST, DoRothEA confidence D; PMID 21666725]
ZNF423 (Zinc finger protein 423) induces transcription of [this gene product] [TRRUST, DoRothEA confidence D; PMID 23764426]
Transcription factors without a cited paper, each regulates transcription of [this gene product]: ATF1 [JASPAR, ReMap, RegNetwork, TRED, DoRothEA confidence B]
hsa-miR-146;hsa-miR-146a targets the mRNA of [this gene product] [miRTarBase; PMID 18660546, 19944095, 23671131]
hsa-miR-24-3p targets the mRNA of [this gene product] [miRTarBase, miRecords; PMID 19748357, 20018894]
hsa-miR-15a-5p targets the mRNA of [this gene product] [miRTarBase; PMID 19144710]
hsa-miR-16 targets the mRNA of [this gene product] [miRTarBase; PMID 19144710]
hsa-miR-205-5p targets the mRNA of [this gene product] [miRTarBase; PMID 31514456]
hsa-miR-20b-5p targets the mRNA of [this gene product] [miRTarBase; PMID 23945289]
hsa-miR-218 targets the mRNA of [this gene product] [ncRDeathDB; PMID 25394901]
hsa-miR-218-1-3p targets the mRNA of [this gene product] [ncRDeathDB; PMID 25394901]
hsa-miR-218-2-3p targets the mRNA of [this gene product] [ncRDeathDB; PMID 25394901]
hsa-miR-26a-2-3p targets the mRNA of [this gene product] [miRTarBase; PMID 38803352]
hsa-miR-335 targets the mRNA of [this gene product] [miRTarBase, ncRDeathDB; PMID 21618216]
hsa-miR-335* targets the mRNA of [this gene product] [ncRDeathDB; PMID 21618216]
hsa-miR-575 targets the mRNA of [this gene product] [miRTarBase; PMID 32929377]
hsa-miR-99a-3p targets the mRNA of [this gene product] [miRTarBase; PMID 38803352]
Small molecules without a cited paper, each acts on [this gene product]: 135565082, 23725625, 24958200, 2733526, 31703, 36314, 4212, 5311497, 5460769, 5746, 60750, 9931954 [CancerDrugsDB]
Phosphorylation at Ser12 by AURKA [KEA; PMID 14990569]
Phosphorylation at Ser114 by CDK2 [PhosphoSite, Sparser; PMID 32669350]; CDK1 [PhosphoSite, Sparser; PMID 32669350]
Phosphorylation at Ser245 by ATM [KEA; PMID 11114888, 11278964, 12183412]; ATR [KEA; PMID 11114888, 11278964, 12183412]
Phosphorylation at Thr252 by ATR [KEA; PMID 11114888]
Phosphorylation at Ser267 by AURKA [KEA; PMID 14990569]
Phosphorylation at Ser274 by ATM [KEA; PMID 10550055, 10866324, 11114888, 11278964]; ATR [KEA; PMID 10550055, 10866324, 11114888, 11278964]
Phosphorylation at Ser281 by ATM [HPRD, KEA; PMID 10550055, 10866324, 11114888, 11278964]; ATR [HPRD, KEA; PMID 10550055, 10866324, 11114888, 11278964]
Phosphorylation at Ser283 by ATM [KEA; PMID 10550055]
Phosphorylation at Ser284 by ATM [HPRD, KEA; PMID 11278964, 11114888, 12183412]; ATR [KEA; PMID 11114888, 11278964, 12183412]
Phosphorylation at Thr291 by ATR [KEA; PMID 11114888]
Phosphorylation at Ser308 by AURKA [HPRD, KEA, PhosphoSite, REACH, RLIMS-P, SIGNOR, Sparser, dbPTM, phosphoELM; PMID 14990569, 18026198, 20011137, 22340593, 22864622, 24775809, 34050264]
Phosphorylation at Ser314 by CDK2 [KEA; PMID 10373534, 10550055]
Phosphorylation at Ser315 by ATM [KEA; PMID 10550055, 10866324, 11114888, 11278964]; ATR [KEA; PMID 10550055, 10866324, 11114888, 11278964]
Phosphorylation at Ser320 by ATM [KEA; PMID 10550055, 10866324, 11114888, 11278964]; ATR [KEA; PMID 10550055, 10866324, 11114888, 11278964]
Phosphorylation at Ser324 by ATM [KEA; PMID 10550055]
Phosphorylation at Ser341 by ATM [KEA; PMID 10550055, 10866324, 11278964]; ATR [KEA; PMID 10550055, 10866324, 11278964]
Phosphorylation at Ser353 by CDK2 [KEA; PMID 10373534, 10550055]; ATM [HPRD, KEA; PMID 10550055]; ATR [KEA; PMID 11114888]
Phosphorylation at Ser355 by CDK2 [KEA; PMID 10373534, 10550055]
Phosphorylation at Ser362 by ATM [KEA; PMID 10550055]
Phosphorylation at Ser380 by ATM [KEA; PMID 10550055, 10866324, 11278964]; ATR [KEA; PMID 10550055, 10866324, 11278964]
Phosphorylation at Ser382 by ATM [KEA; PMID 10550055, 10866324, 11278964]; ATR [KEA; PMID 10550055, 10866324, 11278964]
Phosphorylation at Ser389 by CSNK2B [KEA; PMID 10403822]
Phosphorylation at Ser393 by CDK2 [HPRD, KEA; PMID 10373534, 10550055]
Phosphorylation at Ser398 by ATM [HPRD, KEA; PMID 10550055, 20068231]
Phosphorylation at Ser400 by ATM [KEA; PMID 10550055]
Phosphorylation at Ser420 by ATM [HPRD, KEA; PMID 10550055, 20068231, 10866324, 11278964]; ATR [KEA; PMID 10550055, 10866324, 11278964]
Phosphorylation at Ser428 by CSNK2B [KEA; PMID 10403822]
Phosphorylation at Ser430 by CSNK2B [KEA; PMID 10403822]
Phosphorylation at Ser438 by ATM [HPRD, KEA; PMID 10550055, 20068231]
Phosphorylation at Thr462 by AKT1 [HPRD; PMID 10542266]
Phosphorylation at Ser468 by CSNK2B [KEA; PMID 10403822]
Phosphorylation at Thr509 by AKT1 [HPRD, KEA, PhosphoSite, REACH, SIGNOR, phosphoELM; PMID 10542266, 17570479, 17428466, 20832017]; PDK1 [HPRD, PhosphoSite, phosphoELM]
Phosphorylation at Ser632 by CDK4 [PhosphoSite, RLIMS-P, SIGNOR; PMID 17334399]; CCND1 [SIGNOR; PMID 17334399]
Phosphorylation at Thr671 by CDK2 [KEA; PMID 10373534]
Phosphorylation at Ser692 by CHEK2 [KEA; PMID 10724175, 12111733, 14701743]
Phosphorylation at Ser694 by AKT1 [HPRD, PhosphoSite, REACH, SIGNOR, Sparser; PMID 20085797, 32311593]
Phosphorylation at Ser847 by ATR [KEA; PMID 11114888]
Phosphorylation at Thr926 by CDK2 [KEA; PMID 10373534]
Phosphorylation at Ser941 by CHEK2 [HPRD; PMID 10724175]
Phosphorylation at Thr967 by CDK2 [HPRD, KEA, PhosphoSite; PMID 10373534]
Dephosphorylation at Ser988 by PPP1CA [DEPOD, SIGNOR; PMID 12438214, 17603999]
Phosphorylation at Ser988 by CHEK2 [HPRD, KEA, PhosphoNetworks, PhosphoSite, REACH, RLIMS-P, Reactome, SIGNOR, Sparser, dbPTM, phosphoELM; PMID 10724175, 12111733, 14701743, 11376695, 15485917, 16822724, 17118344, 17603999, 18804494, 20860841, 20952512, 22193408, 22743550, 22921572, 22941656, 23388117, 24348208, 24492479, 24986639, 25659039, 26383678, 27170701, 30327455, 32046255, 32185139, 32257107, 33322746, 33397362, 34301763, 34998176, 20364141]; PPP1CA [SIGNOR; PMID 17603999]; CHEK1 [HPRD, PhosphoSite, phosphoELM]
Cleavage at Asp1108 by CASP3 [HPRD; PMID 12149654]
Phosphorylation at Ser1127 by ATM [KEA; PMID 10550055, 10866324, 11114888, 11278964]; ATR [KEA; PMID 10550055, 10866324, 11114888, 11278964]
Phosphorylation at Ser1142 by ATM [HPRD; PMID 10550055, 19651622, 20068231]
Phosphorylation at Ser1143 by ATM [HPRD; PMID 10550055, 19651622, 20068231]; ATR [HPRD, KEA, PhosphoSite, SIGNOR, dbPTM; PMID 11114888]
Cleavage at Asp1155 by CASP3 [HPRD, SIGNOR; PMID 12149654]
Phosphorylation at Ser1161 by ATM [KEA; PMID 10550055, 10866324, 11114888, 11278964]; ATR [KEA; PMID 10550055, 10866324, 11114888, 11278964]
Phosphorylation at Ser1164 by PLK1 [PhosphoSite, REACH, RLIMS-P, Sparser; PMID 26745677]
Phosphorylation at Ser1170 by ATM [KEA; PMID 10550055]
Phosphorylation at Ser1189 by ATM [HPRD, KEA, PhosphoSite, REACH, phosphoELM; PMID 10550055, 19651622, 20068231, 19996295]; CDK1 [HPRD, PhosphoSite, REACH, SIGNOR, phosphoELM; PMID 10550055, 19683496, 26745677]
Phosphorylation at Ser1191 by CDK1 [HPRD, PhosphoSite, REACH, RLIMS-P, SIGNOR; PMID 19683496, 21706030, 26745677]
Phosphorylation at Ser1201 by CDK2 [KEA; PMID 10373534, 10550055]
Phosphorylation at Ser1228 by ATM [KEA; PMID 10550055, 10866324, 11278964]; ATR [KEA; PMID 10550055, 10866324, 11278964]
Phosphorylation at Ser1239 by ATR [HPRD, KEA; PMID 11114888]
Phosphorylation at Ser1280 by ATR [HPRD, KEA, PhosphoSite, SIGNOR, dbPTM; PMID 11114888]
Phosphorylation at Ser1289 by ATM [KEA; PMID 10550055]
Phosphorylation at Ser1330 by ATM [HPRD, KEA, PhosphoSite, REACH, SIGNOR, phosphoELM; PMID 10550055, 19996295]
Phosphorylation at Ser1340 by ATM [HPRD; PMID 11278964]
Phosphorylation at Ser1346 by ATM [KEA; PMID 11114888, 11278964, 12183412]; ATR [KEA; PMID 11114888, 11278964, 12183412]
Phosphorylation at Ser1387 by ATM [HPRD, KEA, PhosphoSite, REACH, SIGNOR, Sparser, dbPTM, phosphoELM; PMID 11278964, 11114888, 12183412, 17570479, 20952512, 23802008, 25939603, 30197789]; ATR [HPRD, KEA, PhosphoSite, SIGNOR, dbPTM, phosphoELM; PMID 11114888, 11278964, 12183412]
Phosphorylation at Thr1394 by ATR [HPRD, KEA, REACH, SIGNOR, Sparser, dbPTM; PMID 11114888, 34301763]
Phosphorylation at Ser1410 by ATM [HPRD; PMID 10550055]
Dephosphorylation at Ser1423 by PPP1CA [DEPOD, SIGNOR; PMID 12438214, 17603999]
Phosphorylation at Ser1423 by ATM [BEL-Large-Corpus, HPRD, KEA, PhosphoSite, REACH, SIGNOR, Sparser, dbPTM, phosphoELM; PMID 10550055, 10866324, 11114888, 11278964, 15159397, 17570479, 15212693, 18765304, 19996295, 21203981, 22743550, 23802008, 24746700, 27126972, 27170701, 30197789]; ATR [HPRD, KEA, PhosphoSite, REACH, RLIMS-P, SIGNOR, Sparser, dbPTM, phosphoELM; PMID 10550055, 10866324, 11114888, 11278964, 15159397, 16522651, 23346553, 24746700, 25879655, 26927092, 27126972, 32585979]; PPP1CA [SIGNOR; PMID 17603999]
Phosphorylation at Ser1450 by CDK2 [HPRD; PMID 10373534]
Phosphorylation at Ser1456 by CDK2 [KEA; PMID 10373534, 10550055]
Phosphorylation at Ser1457 by ATM [BEL-Large-Corpus, HPRD, KEA, PhosphoSite, REACH, SIGNOR, phosphoELM; PMID 10550055, 10866324, 11278964, 11114888, 17570479, 15212693, 19996295]; ATR [HPRD, KEA, PhosphoSite, REACH, SIGNOR, dbPTM, phosphoELM; PMID 11114888, 11278964, 10550055, 10866324, 20860841, 17525332]; CDK2 [HPRD; PMID 10373534]
Phosphorylation at Ser1460 by CDK2 [HPRD; PMID 10373534]
Phosphorylation at Ser1466 by ATM [HPRD, KEA, REACH, SIGNOR, phosphoELM; PMID 10550055, 19996295]
Phosphorylation at Ser1477 by ATM [HPRD; PMID 10550055, 20068231]
Phosphorylation at Ser1483 by ATM [HPRD, KEA; PMID 10550055, 10866324, 11278964, 20068231]; ATR [KEA; PMID 10550055, 10866324, 11278964]
Phosphorylation at Ser1487 by ATM [HPRD, PhosphoSite, phosphoELM]
Phosphorylation at Ser1495 by ATM [HPRD; PMID 10550055, 20068231]
Phosphorylation at Ser1496 by ATM [HPRD; PMID 10550055, 20068231]
Phosphorylation at Ser1497 by CDK1 [KEA, PhosphoSite, REACH, RLIMS-P, SIGNOR, Sparser; PMID 17570479, 10550055, 19683496, 21706030, 26719576, 26745677]; CDK2 [BEL-Large-Corpus, HPRD, KEA, PhosphoSite, REACH, SIGNOR, Sparser, phosphoELM; PMID 10373534, 10550055, 15212693, 19683496, 26719576]; ATM [PhosphoSite, SIGNOR, phosphoELM; PMID 10550055, 19683496]
Phosphorylation at Ser1501 by ATM [KEA; PMID 10550055]
Phosphorylation at Ser1518 by ATM [HPRD, PhosphoSite, phosphoELM]; CDK2 [HPRD, PhosphoSite, phosphoELM]; CDK1 [HPRD, PhosphoSite, phosphoELM]
Dephosphorylation at Ser1524 by PPP1CA [DEPOD, SIGNOR; PMID 12438214, 17603999]
Phosphorylation at Ser1524 by ATM [BEL-Large-Corpus, HPRD, KEA, PhosphoSite, REACH, SIGNOR, Sparser, dbPTM, phosphoELM; PMID 11278964, 20068231, 10550055, 10866324, 12427729, 17570479, 15212693, 19996295, 22743550, 24746700, 17525332]; ATR [HPRD, KEA, PhosphoSite, REACH, RLIMS-P, Sparser, phosphoELM; PMID 11278964, 20068231, 10550055, 10866324, 15159397, 16322207, 16522651, 24746700, 25879655, 34610268]; PPP1CA [SIGNOR; PMID 17603999]
Phosphorylation at Ser1542 by ATM [HPRD, KEA, PhosphoSite, REACH, SIGNOR, Sparser; PMID 10550055, 20068231, 16085488, 19996295, 23704879]
Phosphorylation at Ser1545 by ATM [HPRD, PhosphoSite, phosphoELM]; ATR [HPRD, PhosphoSite, phosphoELM]
Phosphorylation at Tyr1552 by FRK [PhosphoSite, REACH, SIGNOR, Sparser; PMID 29156836]
Phosphorylation at Ser1563 by ATM [HPRD, PhosphoSite, phosphoELM]
Phosphorylation at Ser1572 by CSNK2B [KEA, SIGNOR; PMID 10403822]; CSNK2A1 [HPRD, KEA, PhosphoSite, SIGNOR; PMID 10403822]
Phosphorylation at Ser1593 by CSNK2B [HPRD, PhosphoSite]; CSNK2A1 [HPRD, PhosphoSite]
Phosphorylation at Ser1634 by AKT1 [HPRD, PhosphoSite]
Binding partners, no direction known: ACTL6A+ACTL6B+ARID1A+ARID1B+ARID2+PBRM1+SMARCA2+SMARCA4+SMARCB1+SMARCC1+SMARCC2+SMARCD1+SMARCD2+SMARCD3+SMARCE1 [SPIKE; PMID 19234488]; ANTXR1 [HPRD, SPIKE; PMID 20566643, 16713569]; ATF1 [DIP, HPRD, Lit-BM-17, SPIKE; PMID 10945975, 16713569]; BABAM2 [SPIKE; PMID 14636569]; BACH1 [HINT, Lit-BM-17, SPIKE; PMID 11301010, 15125843, 15242590, 16391231, 17525340, 17664283, 19369211, 25252691, 16713569, 18369654]; BCORL1 [SPIKE; PMID 17697391]; BRAP [HINT, HPRD, Lit-BM-17, SPIKE; PMID 8955125, 9497340, 16713569]; BRAT1 [HINT, IntAct, LMPID, Lit-BM-17; PMID 16452482, 24073851, 14578343]; [this gene product] [BioGRID, DIP, HINT, HPRD, IntAct, Lit-BM-17, NetPath; PMID 11573086, 15448696, 21880590, 9525870, 10026184, 11927591, 12438698, 15133503, 16403807, 16543155, 16818604, 18452305, 20351172, 21473589, 21532592, 21965653, 24073851, 26778126, 27312108, 27977889, 29180510, 29367421, 29899443, 32092106, 34591612, 8944023, 11751867, 12611903, 555, 9159119, 25184681, 19768112]; BRCA2 [BioGRID, HINT, HPRD, Lit-BM-17, SPIKE; PMID 21135251, 14499622, 19369211, 22193777, 9774970, 11477095, 14636569, 17664283, 24085845, 25184681, 25652403, 16713569]; BRCC3 [HINT, HPRD, InnateDB; PMID 19202061, 34591612, 14636569]; CCNA1 [HPRD, SPIKE; PMID 10373534, 9244350, 16713569]; CCNA2 [HPRD, SPIKE; PMID 10373534, 9244350, 16713569]; CCNB1 [HINT, HPRD, SPIKE; PMID 23246971, 9244350, 11278247, 16713569]; CDK16 [HINT, Lit-BM-17; PMID 25184681, 33961781, 9738006, 22990118, 26186194]; CLSPN [HPRD, SPIKE; PMID 15096610, 16713569]; CREB1 [DOMINO, SPIKE; PMID 9926942, 16713569]; CREBBP [BioGRID, HINT, HPRD, SPIKE; PMID 9443979, 10655477, 9926942, 16713569]; CTBP1 [DIP, HPRD, SPIKE; PMID 11751867, 10196224, 16713569]; DHX9 [BioGRID, HINT, HPRD, Lit-BM-17, SPIKE; PMID 12592385, 9662397, 16713569]; ELK1 [HPRD, SPIKE; PMID 11313879, 16713569]; EP300 [HINT, HPRD, SPIKE; PMID 10655477, 15286281, 16713569]; FANCA [HINT, HPRD, IntAct, Lit-BM-17, SPIKE; PMID 12354784, 21240188, 16713569]; FLNA [SPIKE; PMID 16713569, 20305393, 22051193]; GFI1B [HPRD, SPIKE; PMID 16713569]; H2AC4 [BioGRID, HINT; PMID 25131202, 25355358, 29367421, 32092106, 33589814, 34321665]; HDAC1 [HPRD, SPIKE; PMID 10220405, 16713569]; HDAC2 [BioGRID, HPRD, SPIKE; PMID 21946536, 10220405, 16713569]; HNRNPD [BioGRID, Lit-BM-17; PMID 22431556, 15231747]; HSPD1 [InnateDB, Lit-BM-17; PMID 21988832]
Binding partners, no direction known: IFI16 [BioGRID, HPRD; PMID 14654789]; JUN [DIP, HINT, HPRD, SPIKE; PMID 12080089, 25609649, 16713569]; JUNB [DIP, HINT, HPRD, Lit-BM-17, SPIKE; PMID 12080089, 33961781, 18259752, 25184681, 16713569]; JUND [HPRD, Lit-BM-17, SPIKE; PMID 12080089, 16713569]; KPNA2 [HINT, HPRD, Lit-BM-17, SPIKE; PMID 8955125, 9497340, 25184681, 17145710]; MED1 [HPRD, SPIKE; PMID 15208681, 16713569]; MLH1 [HINT, HPRD; PMID 16786532, 21240188, 34591612, 10783165]; MNAT1 [HPRD, Lit-BM-17; PMID 15282296, 22493164]; MRE11 [BioGRID, Wang; PMID 11353843]; MSH2 [HINT, Lit-BM-17, SPIKE; PMID 10783165, 11498787, 15886699, 16260778, 16713569]; MSH6 [HINT, Lit-BM-17, SPIKE; PMID 10783165, 11498787, 16260778, 25184681, 17145710]; MYC [BioGRID, DIP, HINT, HPRD, Lit-BM-17, SPIKE; PMID 12646176, 9788437, 14612409, 20215511, 11916966, 16713569]; NBN [HPRD, Wang; PMID 10426999, 10783165]; NCK1 [DOMINO, SPIKE; PMID 17474147]; NELFB [HINT, HPRD, IntAct, SPIKE; PMID 11739404, 12612062, 16713569]; NFYA [HPRD, SPIKE; PMID 11777930, 16713569]; NMI [HPRD, Lit-BM-17, SPIKE; PMID 11916966, 16713569]; NUFIP1 [HPRD, Lit-BM-17; PMID 15107825]; PIK3R1 [DOMINO, HINT, Lit-BM-17, SPIKE; PMID 17474147, 16135792]; POLR2A [BioGRID, HINT, HPRD, SPIKE; PMID 12955082, 14506230, 27583302, 15886201, 29180510, 10725406, 16713569]; POLR2B [SPIKE; PMID 15886201]; POU2F1 [BioGRID, HPRD, Wang; PMID 11777930]; RAD23B [DOMINO, SPIKE; PMID 16712842]; RB1 [HINT, HPRD, SPIKE; PMID 10220405, 10518542, 11521194, 16713569]; RBBP4 [HPRD, SPIKE; PMID 10220405, 16713569]; RBBP7 [HINT, HPRD, InnateDB, Lit-BM-17, SPIKE; PMID 10220405, 11394910, 11746496, 16713569]; RFC1 [HPRD, SPIKE; PMID 10783165, 16713569]; RPL31 [InnateDB, Lit-BM-17; PMID 11746496]; SETX [HINT, Lit-BM-17; PMID 25184681, 25699710]; SMARCA2 [HPRD, SPIKE; PMID 15034933]
Binding partners, no direction known: SMARCA4 [HPRD, SPIKE; PMID 10943845, 15034933, 16713569]; SMC1A [HPRD, SPIKE; PMID 11877377, 16713569]; SP1 [HPRD, SPIKE; PMID 10720440, 14710355, 16713569]; STAT1 [HINT, HPRD, Lit-BM-17, SPIKE; PMID 10792030, 17374731, 16713569]; STAT3 [HPRD, SPIKE; PMID 11163768, 16713569]; STAT5A [BioGRID, HPRD, SPIKE; PMID 12459499, 26970274, 16713569]; SUMO1 [DIP, HINT, IntAct, Lit-BM-17; PMID 20016594, 18025037]; TP53BP1 [BioGRID, HPRD, IntAct, Wang; PMID 12364621, 17525332, 18001824, 22884692]; TRRAP [HPRD, Lit-BM-17, SPIKE; PMID 16260778, 17145710]; TUBB [BioGRID, HPRD; PMID 12353262]; TUBG1 [BioGRID, HINT, HPRD, SPIKE; PMID 22262852, 11691781, 15367667, 24289923, 9789027, 16713569, 17171639]; UBC [DIP, HINT; PMID 17873885, 17185394, 17218787, 17349954, 17525341, 20351172, 21965653, 27977889]; UBE2D1 [HINT, Lit-BM-17; PMID 11278247, 12485996, 12732733, 12887909, 12890688, 14636569, 14638690, 16403807, 19712108, 19916563, 24507701, 27312108]; UBE2D2 [HINT, Lit-BM-17; PMID 19712108, 21113135]; UBE2E1 [HINT, Lit-BM-17; PMID 17873885, 19712108, 21965653]; UBE2E2 [HINT, Lit-BM-17; PMID 17873885, 19712108, 21965653]; UBE2E3 [HINT, Lit-BM-17; PMID 17873885, 19712108, 21965653]; UBE2K [HINT, Lit-BM-17; PMID 17873885, 19712108, 21965653, 23246971]; UBE2L3 [HINT, HPRD, Lit-BM-17, SPIKE; PMID 12732733, 19712108, 16713569]; UBE2N [HINT, Lit-BM-17; PMID 17873885, 19712108, 21965653]; UBE2W [HINT, Lit-BM-17; PMID 17873885, 19712108, 21965653, 25436519]; USF2 [HPRD, SPIKE; PMID 14502648, 16713569]; VCP [HINT, HPRD, SPIKE; PMID 10855792, 35271311, 16713569]; XRCC1 [HPRD, SPIKE; PMID 11352725, 16713569]

Intercellular roles and location: intracellular, transmembrane
SIGNOR pathways: Cell cycle: G2/M phase transition
NetPath pathways: Androgen receptor (AR); Transforming growth factor beta (TGF-beta) receptor

Target: BRCA1 (part 2 of 2)
Identifier: P38398
Protein name: Breast cancer type 1 susceptibility protein